APOA1: innate immunity interactions
Curated in InnateDB. Organism: Homo sapiens.

- ABCA1 interacts with APOA1 (physical association). anti bait coimmunoprecipitation, monocyte, peripheral blood, PMID 22271762; cross-linking study, PMID 12084722
- APOA1 interacts with CMTM5 (physical association). two hybrid, PMID 25416956
- APOA1 interacts with LGALS8 (physical association). pull down, serum, PMID 18263896
- Complex of 103 interactors (physical association). anti bait coimmunoprecipitation, peripheral blood, PMID 22278372
- IL7R interacts with APOA1 (physical association). anti bait coimmunoprecipitation, CD4-positive helper T cell, PMID 20167604
- LGALS3 interacts with APOA1 (physical association). pull down, serum, PMID 18263896
- ZNF558 interacts with APOA1 (physical association). anti tag coimmunoprecipitation, epithelial cell, embryonic kidney cell line, PMID 26186194